Ortholog: uncharacterized protein
KEGG ortholog K09927

[Functional classification]
- KEGG Orthology (KO) > Not Included in Pathway or Brite > Poorly characterized > Function unknown

[Genes in model organisms]
- Escherichia coli K-12 MG1655: ycaQ
- Mycobacterium tuberculosis H37Rv: Rv2762c
- Pseudomonas aeruginosa PAO1: PA2844

[Cross-references]
- COG: COG3214
